Expression of attacin by Relish ( Drosophila IMD pathway )

Organism: Drosophila melanogaster
Source: INOH (Pathway Commons 12) IEV_0003474

PMID: 14603309, 15037551, 10409696

Steps, following the curated links (steps without a link are placed after those that make their inputs):

Step 1. Binding
Equation: attacin [chromatin] + Rel68 dimer(Relish) [nucleus] -> Rel:attacin [nucleus]
Where:
  attacin = complex of NF-kappaB binding sequence (IGS_0000010) (DNA), coding region (IGS_0000077) (DNA)
  Rel68 dimer(Relish) = complex of Rel68, Rel68
  Rel:attacin = complex of Rel68 dimer(Relish), attacin
PMID: 14603309, 11812988
Followed by: step 2

Step 2. Transcription
Template: coding region (IGS_0000077) (DNA) [chromatin]
Product: mRNA (IGS_0000040) [nucleus]
PMID: 14603309, 15037551, 10409696

Step 3. Translation
Template: mRNA (IGS_0000040)
Product: Attacin (IMR_0001823)
Compartment: cytosol
PMID: 14603309, 11812988

Genes (1): Rel
Homo sapiens genes: IGS_0000010, IGS_0000040, IGS_0000077, IMR_0001823